Possible Homo sapiens genes, matched automatically to the figure's text: SRC, SHB, BAD
Possible Mus musculus genes, matched automatically to the figure's text: Src, Shb, Bad, Rab7

Caption: VEGFR2 signal transduction and trafficking pathways mediated by VEGF-A. Schematic representation of the signalling pathways elicited by the docking of adaptor proteins to major tyrosine phosphorylation sites. Phosphorylation of Y951 residue leads to the recruitment of TSAd which in turns binds and activates Src. Substrates for Src include molecules related to cell adhesion, vascular permeability, and cell survival (via PI3K/AKT pathway activation). pY1175 mobilises SHB, which in turn activates FAK (cell attachment and migration). SHB is also one of the Src substrates that are involved in the activation of PI3K/AKT. Moreover, pY1175 residues recruit PLCγ, triggering Ca2+-dependent signalling, which in turn results in transcriptional control of proliferation and cell migration. Cell motility is also regulated by the recruitment of NCK to pY1214 leading to p38MAPK activation. VEGFR2 activation promotes its own internalization with signalling continuing within endosomal compartments. After being internalized to RAB5+ sorting endosomes, VEGFR2 can be recycled to the cell surface in RAB4+ (fast trafficking, persistent intracellular signalling) or Rab11+ (slow trafficking, PTP1b-limited intracellular signalling) endosomes. Alternatively, VEGFR2 undergoes lysosomal degradation in Rab7+ endosomes. PLCγ, phospholipase Cγ; PIP2, phosphatidylinositol biphosphate; DAG, diacylglycerol; IP3, inositol trisphosphate; PKC, protein kinase C; MAPK, mitogen-activated protein kinase; MEK, MAP/ERK kinase; ERK, extracellular signal–regulated kinases; NFAT, nuclear factor of activated T-cells; TSAd, T cell-specific adaptor protein; PI3K, phosphatidylinositol 3-kinases; PIP3, phosphatidylinositol triphosphate; BAD, Bcl-2-associated death promoter; SHB, Src homology-2 domain containing protein B; FAK, focal adhesion kinase; PTP1b, protein tyrosine phosphatase 1b. The dotted lines refer to signaling pathways that have additional elements to them (e.g., other adaptor proteins/non direct signaling routes) that have not been included due to space. The solid lines are for a direct signaling pathway. The blue arrows refer to the routes through which the receptor trafficked for either recycling or degradation.
Paper: Molecular Pharmacology of VEGF-A Isoforms: Binding and Signalling at VEGFR2. Chloe J. Peach, et al. Int J Mol Sci. 2018 Apr;19(4):1264. PMC5979509, F4
Pathway figure: VEGFR2 signal transduction and trafficking pathways mediated by VEGF-A
